Reaction: NADP+ + beta-D-Glucose <-> H+ + NADPH + D-Glucono-1,5-lactone (SABIO-RK)

Bacillus subtilis: glucose 1-dehydrogenase (EC 1.1.1.47), gdh (P12310). Source: Location and properties of glucose dehydrogenase in sporulating cells and spores of Bacillus subtilis (PMID 21162).
  - beta-D-Glucose + NADP+ => NADPH + D-Glucono-1,5-lactone; tissue spore; pH 7.8, 23 °C; Km(NADP+) 0.00026 ± 6e-05 M, concentration(beta-D-Glucose) 0.1 M, concentration(unknown compound) 0.0025 mg/ml, Vmax 0.0005833 ± 8.333e-05 mol s^-1 g^-1
  - NADP+ + beta-D-Glucose => NADPH + D-Glucono-1,5-lactone; tissue spore; pH 7.8, 23 °C; concentration(unknown compound) 0.0025 mg/ml, Km(NADP+) 0.0429 ± 0.0083 M, Vmax 0.0006667 ± 5e-05 mol s^-1 g^-1, concentration(NADP+) 0.0005 M
Bos taurus: glucose 1-dehydrogenase (EC 1.1.1.47). Source: Bovine liver glucose dehydrogenase: isolation and characterization (PMID 7092232).
  - NADP+ + beta-D-Glucose => NADPH + H+ + D-Glucono-1,5-lactone; tissue liver; rate law Ordered Bi Bi; pH 8, 30 °C; Km(beta-D-Glucose) 0.00764 ± 0.00023 M, concentration(unknown compound) 4.7e-08 M, Km(NADP+) 4.95e-06 ± 9.4e-07 M, Kd(NADP+) 3.8e-06 ± 3.2e-07 M, Vmax 4.083e-05 ± 5.5e-06 M s^-1
  - beta-D-Glucose + NADP+ => D-Glucono-1,5-lactone + NADPH + H+; tissue liver; rate law Ordered Bi Bi; pH 9.5, 30 °C; Km(beta-D-Glucose) 0.0472 ± 0.0023 M, Km(NADP+) 6.83e-06 ± 3.5e-07 M, Kd(NADP+) 6.06e-06 ± 3.4e-07 M, Vmax 2.717e-05 ± 2e-06 M s^-1, concentration(unknown compound) 4.7e-08 M
  - beta-D-Glucose + NADP+ => NADPH + H+ + D-Glucono-1,5-lactone; tissue liver; rate law Ordered Bi Bi; pH 10, 30 °C; Vmax 7.25e-05 ± 4.833e-06 M s^-1, concentration(unknown compound) 4.7e-08 M, Km(beta-D-Glucose) 0.307 ± 0.039 M, Kd(NADP+) 5.89e-06 ± 4.7e-07 M, Km(NADP+) 1.97e-05 ± 6e-07 M
  - NADP+ + beta-D-Glucose => H+ + D-Glucono-1,5-lactone + NADPH; tissue liver; rate law Ordered Bi Bi; pH 9.5, 37 °C; Vmax 0.0003405 ± 3.333e-05 M s^-1, Km(beta-D-Glucose) 0.127 ± 0.005 M, concentration(unknown compound) 4.7e-08 M, Km(NADP+) 3.55e-05 ± 1.7e-06 M, Kd(NADP+) 6.39e-06 ± 6.4e-07 M
  - NADP+ + beta-D-Glucose => H+ + D-Glucono-1,5-lactone + NADPH; tissue liver; rate law Ordered Bi Bi; pH 7.5, 37 °C; concentration(unknown compound) 4.7e-08 M, Km(beta-D-Glucose) 0.011 ± 0.00097 M, Kd(NADP+) 3.28e-06 ± 3.3e-07 M, Vmax 8.917e-05 ± 1.033e-05 M s^-1, Km(NADP+) 8.12e-06 ± 7.2e-07 M
Sulfolobus solfataricus: glucose 1-dehydrogenase (EC 1.1.1.47), gdh (O93715). Source: Glucose dehydrogenase from the thermoacidophilic archaebacterium Sulfolobus solfataricus (PMID 3827812).
  - NADP+ + beta-D-Glucose => D-Glucono-1,5-lactone + NADPH; rate law Michaelis-Menten; pH 8, 70 °C; concentration(NADP+) 0.0004 M, Vmax 0.000495 mol s^-1 g^-1, Km(beta-D-Glucose) 0.00044 M, concentration(beta-D-Glucose) 0 to 0.002 M
  - beta-D-Glucose + NADP+ => D-Glucono-1,5-lactone + NADPH; rate law Michaelis-Menten; pH 8, 70 °C; Vmax 0.000495 mol s^-1 g^-1, Km(NADP+) 3e-05 M, concentration(NADP+) 0 to 0.0004 M, concentration(beta-D-Glucose) 0.002 M
Sus scrofa: glucose 1-dehydrogenase (EC 1.1.1.47). Source: Characterization studies of glucose dehydrogenase (PMID 6641908).
  - beta-D-Glucose + NADP+ => H+ + D-Glucono-1,5-lactone + NADPH; tissue liver; pH 7.5, 37 °C; concentration(NADP+) 1e-06 to 5e-05 M, Kd(NADP+) 4.89e-06 ± 3.5e-07 M, Vmax 1.243e-07 ± 9e-09 M s^-1, concentration(unknown compound) 2.7e-08 M, Km(beta-D-Glucose) 1.062e-05 ± 6.3e-07 M, Km(NADP+) 0.01275 ± 0.00077 M
  - beta-D-Glucose + NADP+ => H+ + NADPH + D-Glucono-1,5-lactone; tissue liver; pH 10, 37 °C; Km(NADP+) 0.0284 ± 0.0014 M, concentration(NADP+) 1e-06 to 5e-05 M, Vmax 1.833e-07 ± 7.167e-09 M s^-1, Km(beta-D-Glucose) 3.2e-05 ± 1.6e-06 M, Kd(NADP+) 5.45e-06 ± 2.1e-07 M, concentration(unknown compound) 2.7e-08 M
Sus scrofa: glucose 1-dehydrogenase (EC 1.1.1.47). Source: A kinetic study of pig liver glucose dehydrogenase (PMID 8012).
  - NADP+ + beta-D-Glucose => NADPH + H+ + D-Glucono-1,5-lactone; tissue liver; rate law Ordered Bi Bi; pH 10, 30 °C; Km(beta-D-Glucose) 0.023 ± 0.001 M, Kd(NADP+) 2.5e-05 ± 2e-06 M, Km(NADP+) 6e-06 ± 1e-06 M, concentration(NADP+) 2e-05 to 8e-05 M, concentration(beta-D-Glucose) 0.005 to 0.1 M, concentration(unknown compound) 8.1e-08 M, Vmax 1.367e-10 ± 3.333e-12 M s^-1
  - beta-D-Glucose + NADP+ => H+ + D-Glucono-1,5-lactone + NADPH; tissue liver; inhibited by Glucose 6-phosphate; rate law Uncompetitive inhibition; pH 10, 30 °C; concentration(unknown compound) 8.1e-08 M, Kd(Glucose 6-phosphate) 6e-06 M, Kd(NADP+) 2.5e-05 ± 2e-06 M, Km(NADP+) 6e-06 ± 1e-06 M, Vmax 1.367e-10 ± 3.333e-12 M s^-1, Km(beta-D-Glucose) 0.023 ± 0.001 M, concentration(NADP+) 2e-05 to 0.00012 M, concentration(beta-D-Glucose) 0.0333 M, concentration(Glucose 6-phosphate) 5e-07 to 5e-06 M
  - beta-D-Glucose + NADP+ => D-Glucono-1,5-lactone + NADPH + H+; tissue liver; inhibited by Glucose 6-phosphate; rate law Competitive inhibition; pH 10, 30 °C; Kd(NADP+) 2.5e-05 ± 2e-06 M, Km(NADP+) 6e-06 ± 1e-06 M, Vmax 1.367e-10 ± 3.333e-12 M s^-1, concentration(Glucose 6-phosphate) 5e-07 to 5e-06 M, Km(beta-D-Glucose) 0.023 ± 0.001 M, Kd(Glucose 6-phosphate) 6e-06 M, concentration(unknown compound) 8.1e-08 M, concentration(NADP+) 5e-05 M, concentration(beta-D-Glucose) 0.00833 to 0.067 M